Model for Phosphorelay Signal Transduction in Cytokinin Signaling.Cytokinin binds to CRE1, and possibly other His kinase–like proteins such as AHK2 and AHK3, within the CHASE domain, which is flanked by predicted transmembrane domains
Cytokinin Signaling in Arabidopsis. Claire E. Hutchison, et al. Plant Cell. 2002;14(Suppl):s47-s59. PMC151247, F4

Model for Phosphorelay Signal Transduction in Cytokinin Signaling.Cytokinin binds to CRE1, and possibly other His kinase–like proteins such as AHK2 and AHK3, within the CHASE domain, which is flanked by predicted transmembrane domains. CRE1 is likely to be located in the plasma membrane and, by analogy to other histidine kinases, to act as a dimer (not shown in model). The binding of cytokinin activates the transmitter domain (blue), which autophosphorylates on a His (H). The phosphate then is transferred to an Asp residue (D) within the fused receiver domain (red). A second, degenerate receiver domain (pink) also is present. The phosphate then is likely to be transferred to an AHP protein, which translocates to the nucleus, where it activates type-B ARRs. The activated type-B ARRs increase the transcription of the type-A ARRs, which feed back to inhibit their own transcription (⊥). Light appears to increase ARR4 protein levels, as indicated by the arrow. The receiver domain of type-B ARRs inhibits the activity of the output domain (gray). The output of this signaling pathway is mostly unknown, although one likely target is PhyB. See text for additional details.
